MNXR201422: reaction in the MetaNetX namespace

Reaction: 1D-myo-inositol 3,4,5,6-tetrakisphosphate (MNXM1101893) + 1D-myo-inositol 1,3,4,5-tetrakisphosphate (MNXM1363876) = 1D-myo-inositol 1,3,4-trisphosphate (MNXM1103586) + 1D-myo-inositol 1,3,4,5,6-pentakisphosphate (MNXM1104075)
Mass and charge balanced.
Compounds:
- 1D-myo-inositol 3,4,5,6-tetrakisphosphate (MNXM1101893; chebi:57539), C6H8O18P4, charge -8, SMILES O=P([O-])([O-])O[C@H]1[C@H](OP(=O)([O-])[O-])[C@@H](OP(=O)([O-])[O-])[C@@H](O)[C@@H](O)[C@@H]1OP(=O)([O-])[O-]
- 1D-myo-inositol 1,3,4,5-tetrakisphosphate (MNXM1363876; chebi:57895), C6H8O18P4, charge -8, SMILES O=P([O-])([O-])O[C@H]1[C@H](O)[C@@H](OP(=O)([O-])[O-])[C@H](OP(=O)([O-])[O-])[C@@H](OP(=O)([O-])[O-])[C@H]1O
- 1D-myo-inositol 1,3,4-trisphosphate (MNXM1103586; chebi:58414), C6H9O15P3, charge -6, SMILES O=P([O-])([O-])O[C@H]1[C@H](O)[C@@H](O)[C@H](OP(=O)([O-])[O-])[C@@H](OP(=O)([O-])[O-])[C@H]1O
- 1D-myo-inositol 1,3,4,5,6-pentakisphosphate (MNXM1104075; chebi:57733), C6H7O21P5, charge -10, SMILES O=P([O-])([O-])O[C@@H]1[C@@H](OP(=O)([O-])[O-])[C@H](OP(=O)([O-])[O-])[C@H](O)[C@H](OP(=O)([O-])[O-])[C@H]1OP(=O)([O-])[O-]

The same reaction in each source database:
- Rhea 70271: 1D-myo-inositol 1,3,4-trisphosphate + 1D-myo-inositol 1,3,4,5,6-pentakisphosphate = 1D-myo-inositol 3,4,5,6-tetrakisphosphate + 1D-myo-inositol 1,3,4,5-tetrakisphosphate
